Reaction: 7-Carboxy-4-methyl-3,5-dioxoheptanoyl-CoA + CoA <=> 5-Carboxy-2-methyl-3-oxopentanoyl-CoA + Acetyl-CoA
KEGG reaction R13487

## Equation
7-Carboxy-4-methyl-3,5-dioxoheptanoyl-CoA + CoA <=> 5-Carboxy-2-methyl-3-oxopentanoyl-CoA + Acetyl-CoA

## Compounds
- CoA (C00010, C21H36N7O16P3S)
- Acetyl-CoA (C00024, C23H38N7O17P3S)
- 7-Carboxy-4-methyl-3,5-dioxoheptanoyl-CoA (C23025, C30H46N7O21P3S)
- 5-Carboxy-2-methyl-3-oxopentanoyl-CoA (C23026, C28H44N7O20P3S)

## Pathways
- Steroid degradation (map00984)
- Microbial metabolism in diverse environments (map01120)

## Comment
- beta-oxidation

## References
- Crowe AM et al. Catabolism of the Last Two Steroid Rings in Mycobacterium tuberculosis and Other  Bacteria. mBio 8:e00321-17 (2017) PMID:28377529
